ALG9: pathway-derived functional interactions
Reactome functional interaction network. Organism: Homo sapiens.

ALG9 is acted on by [activation] MPDU1.